EC 3.1.1.1: carboxylesterase (BRENDA) (part 10 of 22)
Reaction: a carboxylic ester + H2O = an alcohol + a carboxylate

Taketani, M.; Shii, M.; Ohura, K.; Ninomiya, S.; Imai, T. Carboxylesterase in the liver and small intestine of experimental animals and human (2007), Life Sci., 81, 924-932.
Organisms: Canis lupus familiaris, Homo sapiens, Oryctolagus cuniculus, Rattus norvegicus
Substrates and products: hydroxyethylflurbiprofen + H2O -> ethanol + flurbiprofen [Homo sapiens, Rattus norvegicus, Oryctolagus cuniculus, Canis lupus familiaris]; hydroxypropylflurbiprofen + H2O -> propanol + flurbiprofen [Homo sapiens, Rattus norvegicus, Oryctolagus cuniculus, Canis lupus familiaris]; O-butyryl propranolol + H2O -> butanoate + propranolol [Canis lupus familiaris]; O-butyryl propranolol + H2O -> butanoate + propranolol (preferential hydrolysis of R-isomer by liver and intestine enzyme, non-enantioselective) [Oryctolagus cuniculus]; O-butyryl propranolol + H2O -> butanoate + propranolol (preferential hydrolysis of R-isomer by liver enzyme) [Homo sapiens]; O-butyryl propranolol + H2O -> butanoate + propranolol (preferential hydrolysis of S-isomer by liver enzyme) [Rattus norvegicus]
Source tissue: liver (comparison of hydrolytic activites with those of human, rabbits, monkeys, and dogs) [Rattus norvegicus, Oryctolagus cuniculus]; liver (comparison of hydrolytic activites with those of human, rats, monkeys, and dogs) [Canis lupus familiaris]; liver (comparison of hydrolytic activites with those of rats, rabbits, monkeys, and dogs) [Homo sapiens]; no enzymic activity in small intestine [Canis lupus familiaris]; small intestine (comparison of hydrolytic activites with those of human, rabbits, monkeys, and dogs) [Rattus norvegicus, Oryctolagus cuniculus]; small intestine (comparison of hydrolytic activites with those of rats, rabbits, monkeys, and dogs) [Homo sapiens]
Application: medicine (human small intestine and liver show extensive hydrolase activity attributed to carboxylesterase, which is different from that in species normally used as experimental animals) [Homo sapiens]

Sehgal, A.C.; Callen, W.; Mathur, E.J.; Short, J.M.; Kelly, R.M. Carboxylesterase from Sulfolobus solfataricus P1. (2001), Methods Enzymol., 330, 461-471.
Organisms: Saccharolobus solfataricus, Saccharolobus solfataricus P1, Arabidopsis thaliana
Protein: fragment [Saccharolobus solfataricus, Saccharolobus solfataricus P1]
Substrates and products: 4-methylumbelliferyl acetate + H2O -> 4-methylumbelliferone + acetate [Saccharolobus solfataricus, Saccharolobus solfataricus P1]; 4-methylumbelliferyl butyrate + H2O -> 4-methylumbelliferone + butyrate [Saccharolobus solfataricus, Saccharolobus solfataricus P1]; p-nitrophenyl caproate + H2O -> p-nitrophenol + caproate [Saccharolobus solfataricus, Saccharolobus solfataricus P1]
KM: 0.45 mM for 4-yethylumbelliferyl acetate (80°C) [Saccharolobus solfataricus]
kcat: 1000 s-1 for 4-yethylumbelliferyl acetate (80°C) [Saccharolobus solfataricus, Arabidopsis thaliana]
Subunits: x * 33000, calculated from sequence [Saccharolobus solfataricus]
Molecular weight: 33000 Da (x * 33000, calculated from sequence) [Saccharolobus solfataricus]
pH optimum: 7.7 [Saccharolobus solfataricus]
pH range: 5-8.5 (pH 5.0: about 50% of maximal activity, pH 8.5: about 60% of maximal activity, substrate: 4-methylumbelliferyl butyrate) [Saccharolobus solfataricus]
Temperature optimum: 97 °C (melting temperature) [Saccharolobus solfataricus]
Cloning: expression in Escherichia coli [Saccharolobus solfataricus]
Purification: recombinant enzyme [Saccharolobus solfataricus]
Names used: Sso P1 carboxylesterase [Saccharolobus solfataricus]

Wadkins, R.M.; Hyatt, J.L.; Edwards, C.C.; Tsurkan, L.; Redinbo, M.R.; Wheelock, C.E.; Jones, P.D.; Hammock, B.D.; Potter, P.M. Analysis of mammalian carboxylesterase inhibition by trifluoromethylketone-containing compounds (2007), Mol. Pharmacol., 71, 713-723.
Organisms: Homo sapiens, Oryctolagus cuniculus
Protein: CES2 (O00748), CES1 (P23141) (CES2 (O00748): isoform hCE1; CES1 (P23141): isoform hiCE) [Homo sapiens]; P12337 (isoform rCE) [Oryctolagus cuniculus]
Substrates and products: 2-nitrophenyl acetate + H2O -> 2-nitrophenol + acetate [Homo sapiens, Oryctolagus cuniculus]
Inhibitors (-): 1,1,1,-trifluoro-3-(hexylsulfinyl)propane-2,2-diol (comparison with inhibition of human isoform hCE1 and rabbit enzyme; comparison with inhibition of human isoform hiCE and rabbit enzyme) [Homo sapiens]; 1,1,1,-trifluoro-3-(hexylsulfinyl)propane-2,2-diol (comparison with inhibition of human isoforms hiCE and hCE1) [Oryctolagus cuniculus]; 1,1,1,-trifluoro-3-(hexylsulfonyl)propane-2,2-diol (comparison with inhibition of human isoform hCE1 and rabbit enzyme; comparison with inhibition of human isoform hiCE and rabbit enzyme) [Homo sapiens]; 1,1,1,-trifluoro-3-(hexylsulfonyl)propane-2,2-diol (comparison with inhibition of human isoforms hiCE and hCE1) [Oryctolagus cuniculus]; 1,1,1-trifluoro-3-(hexyloxy)propane-2,2-diol1,1,1-trifluoro-3-(hexylsulfonyl)propane-2,2-diol (comparison with inhibition of human isoform hCE1 and rabbit enzyme; comparison with inhibition of human isoform hiCE and rabbit enzyme) [Homo sapiens]; 1,1,1-trifluoro-3-(hexyloxy)propane-2,2-diol1,1,1-trifluoro-3-(hexylsulfonyl)propane-2,2-diol (comparison with inhibition of human isoforms hiCE and hCE1) [Oryctolagus cuniculus]; 1,1,1-trifluoro-3-(octylsulfinyl)propane-2,2-diol (comparison with inhibition of human isoform hCE1 and rabbit enzyme; comparison with inhibition of human isoform hiCE and rabbit enzyme) [Homo sapiens]; 1,1,1-trifluoro-3-(octylsulfinyl)propane-2,2-diol (comparison with inhibition of human isoforms hiCE and hCE1) [Oryctolagus cuniculus]; 3-butylsulfinyl-1,1,1-trifluoropropane-2,2-diol (comparison with inhibition of human isoform hCE1 and rabbit enzyme; comparison with inhibition of human isoform hiCE and rabbit enzyme) [Homo sapiens]; 3-butylsulfinyl-1,1,1-trifluoropropane-2,2-diol (comparison with inhibition of human isoforms hiCE and hCE1) [Oryctolagus cuniculus]; 3-decylsulfinyl-1,1,1-trifluoropropane-2,2-diol (comparison with inhibition of human isoform hCE1 and rabbit enzyme; comparison with inhibition of human isoform hiCE and rabbit enzyme) [Homo sapiens]; 3-decylsulfinyl-1,1,1-trifluoropropane-2,2-diol (comparison with inhibition of human isoforms hiCE and hCE1) [Oryctolagus cuniculus]; 3-decylsulfonyl-1,1,1-trifluoropropane-2,2-diol (comparison with inhibition of human isoform hCE1 and rabbit enzyme; comparison with inhibition of human isoform hiCE and rabbit enzyme) [Homo sapiens]; 3-decylsulfonyl-1,1,1-trifluoropropane-2,2-diol (comparison with inhibition of human isoforms hiCE and hCE1) [Oryctolagus cuniculus]; 3-dodecylsulfinyl-1,1,1-trifluoropropane-2,2-diol (comparison with inhibition of human isoform hCE1 and rabbit enzyme; comparison with inhibition of human isoform hiCE and rabbit enzyme) [Homo sapiens]; 3-dodecylsulfinyl-1,1,1-trifluoropropane-2,2-diol (comparison with inhibition of human isoforms hiCE and hCE1) [Oryctolagus cuniculus]; 3-dodecylsulfonyl-1,1,1-trifluoropropane-2,2-diol (comparison with inhibition of human isoform hCE1 and rabbit enzyme; comparison with inhibition of human isoform hiCE and rabbit enzyme) [Homo sapiens]; 3-dodecylsulfonyl-1,1,1-trifluoropropane-2,2-diol (comparison with inhibition of human isoforms hiCE and hCE1) [Oryctolagus cuniculus]
Ki: 0.0000003 mM for 3-decylsulfonyl-1,1,1-trifluoropropane-2,2-diol (pH 7.4) [Homo sapiens]; 0.0000004 mM for 3-dodecylsulfinyl-1,1,1-trifluoropropane-2,2-diol (pH 7.4) [Homo sapiens]; 0.0000004 mM for 3-dodecylsulfonyl-1,1,1-trifluoropropane-2,2-diol (pH 7.4) [Homo sapiens]; 0.0000005 mM for 1,1,1-trifluoro-3-(octylsulfinyl)propane-2,2-diol (pH 7.4) [Homo sapiens]; 0.0000005 mM for 3-decylsulfinyl-1,1,1-trifluoropropane-2,2-diol (pH 7.4) [Homo sapiens]; 0.0000005 mM for 1,1,1,-trifluoro-3-(hexylsulfinyl)propane-2,2-diol (pH 7.4) [Homo sapiens]; 0.0000006 mM for 1,1,1-trifluoro-3-(octylsulfinyl)propane-2,2-diol (pH 7.4) [Homo sapiens]; 0.0000007 mM for 3-dodecylsulfonyl-1,1,1-trifluoropropane-2,2-diol (pH 7.4) [Oryctolagus cuniculus]; 0.0000007 mM for 1,1,1,-trifluoro-3-(hexylsulfonyl)propane-2,2-diol (pH 7.4) [Homo sapiens]; 0.000001 mM for 3-dodecylsulfonyl-1,1,1-trifluoropropane-2,2-diol (pH 7.4) [Homo sapiens]; 0.000001 mM for 1,1,1-trifluoro-3-(hexyloxy)propane-2,2-diol1,1,1-trifluoro-3-(hexylsulfonyl)propane-2,2-diol (pH 7.4) [Homo sapiens]; 0.0000011 mM for 3-decylsulfonyl-1,1,1-trifluoropropane-2,2-diol (pH 7.4) [Homo sapiens]; 0.0000011 mM for 1,1,1-trifluoro-3-(hexyloxy)propane-2,2-diol1,1,1-trifluoro-3-(hexylsulfonyl)propane-2,2-diol (pH 7.4) [Homo sapiens]; 0.0000014 mM for 3-dodecylsulfinyl-1,1,1-trifluoropropane-2,2-diol (pH 7.4) [Oryctolagus cuniculus]; 0.0000016 mM for 3-decylsulfonyl-1,1,1-trifluoropropane-2,2-diol (pH 7.4) [Oryctolagus cuniculus]; 0.0000017 mM for 1,1,1-trifluoro-3-(hexyloxy)propane-2,2-diol1,1,1-trifluoro-3-(hexylsulfonyl)propane-2,2-diol (pH 7.4) [Oryctolagus cuniculus]; 0.000002 mM for 3-butylsulfinyl-1,1,1-trifluoropropane-2,2-diol (pH 7.4) [Homo sapiens]; 0.000003 mM for 3-decylsulfinyl-1,1,1-trifluoropropane-2,2-diol (pH 7.4) [Oryctolagus cuniculus]; 0.0000033 mM for 1,1,1,-trifluoro-3-(hexylsulfinyl)propane-2,2-diol (pH 7.4) [Homo sapiens]; 0.0000037 mM for 1,1,1,-trifluoro-3-(hexylsulfonyl)propane-2,2-diol (pH 7.4) [Homo sapiens]; 0.0000064 mM for 1,1,1-trifluoro-3-(octylsulfinyl)propane-2,2-diol (pH 7.4) [Oryctolagus cuniculus]; 0.0000143 mM for 3-butylsulfinyl-1,1,1-trifluoropropane-2,2-diol (pH 7.4) [Homo sapiens]; 0.0000217 mM for 1,1,1,-trifluoro-3-(hexylsulfinyl)propane-2,2-diol (pH 7.4) [Oryctolagus cuniculus]; 0.0000343 mM for 1,1,1,-trifluoro-3-(hexylsulfonyl)propane-2,2-diol (pH 7.4) [Oryctolagus cuniculus]; 0.0001373 mM for 3-butylsulfinyl-1,1,1-trifluoropropane-2,2-diol (pH 7.4) [Oryctolagus cuniculus]
Source tissue: liver [Homo sapiens, Oryctolagus cuniculus]

Cummins, I.; Landrum, M.; Steel, P.G.; Edwards, R. Structure activity studies with xenobiotic substrates using carboxylesterases isolated from Arabidopsis thaliana (2007), Phytochemistry, 68, 811-818.
Organisms: Arabidopsis thaliana
Protein: isoform CXE18
Substrates and products: 4-methylumbelliferyl (2E)-but-2-enoate + H2O -> 4-methylumbelliferone + (2E)-but-2-enoic acid; 4-methylumbelliferyl 3-phenoxybutanoate + H2O -> 4-methylumbelliferone + 3-phenoxybutanoate; 4-methylumbelliferyl acetate + H2O -> 4-methylumbelliferone + acetate; 4-methylumbelliferyl butanoate + H2O -> 4-methylumbelliferone + butanoate; 4-methylumbelliferyl cyclopentane carboxylate + H2O -> 4-methylumbelliferone + cyclopentane carboxylate; 4-methylumbelliferyl hexanoate + H2O -> 4-methylumbelliferone + hexanoate; 4-methylumbelliferyl octanoate + H2O -> 4-methylumbelliferone + octanoate; 4-methylumbelliferyl pentanoate + H2O -> 4-methylumbelliferone + pentanoate; 4-methylumbelliferyl propionate + H2O -> 4-methylumbelliferone + propionate
Specific activity: 750 µmol/min/mg (pH 7.2, substrate 4-methylumbelliferyl (2E)-but-2-enoate); 1750 µmol/min/mg (pH 7.2, substrate 4-methylumbelliferyl octanoate); 3640 µmol/min/mg (pH 7.2, substrate 4-methylumbelliferyl propionate); 3751 µmol/min/mg (pH 7.2, substrate 4-methylumbelliferyl butanoate); 3967 µmol/min/mg (pH 7.2, substrate 4-methylumbelliferyl acetate); 4534 µmol/min/mg (pH 7.2, substrate 4-methylumbelliferyl 3-phenoxybutanoate); 5634 µmol/min/mg (pH 7.2, substrate 4-methylumbelliferyl pentanoate); 5734 µmol/min/mg (pH 7.2, substrate 4-methylumbelliferyl cyclopentane carboxylate); 7902 µmol/min/mg (pH 7.2, substrate 4-methylumbelliferyl hexanoate)

Cummins, I.; Steel, P.G.; Edwards, R. Identification of a carboxylesterase expressed in protoplasts using fluorescence-activated cell sorting (2007), Plant Biotechnol. J., 5, 354-359.
Organisms: Arabidopsis thaliana
Protein: isoform AtFSGH
Substrates and products: methylumbelliferyl acetate + H2o -> methylumbelliferone + acetate
Inhibitors (-): paraoxon
Localisation: protoplast
Variants: C59S (highly active with substrate methylumbelliferyl acetate, insensitive to inhibition by paraoxon)
Cloning: expression in Arabidopsis thaliana
Application: analysis (use of fluorescence-activated cell sorting and methylumbelliferyl acetate substrate for identification of carboxylesterases and high-throughput screening)

Crow, J.A.; Borazjani, A.; Potter, P.M.; Ross, M.K. Hydrolysis of pyrethroids by human and rat tissues: examination of intestinal, liver and serum carboxylesterases (2007), Toxicol. Appl. Pharmacol., 221, 1-12.
Organisms: Homo sapiens, Rattus norvegicus
Protein: Ces2 (O70177) [Rattus norvegicus]
Substrates and products: bioresmethrin + H2O -> ? [Rattus norvegicus]; no substrate for intestine microsomal enzyme: bioresmethrin, deltamethrin [Homo sapiens]; poor substrate: deltamethrin, esfenvalerate, alpha-cypermethrin, cis-permethrin [Rattus norvegicus]; trans-permethrin + H2O -> ? [Homo sapiens, Rattus norvegicus]
Source tissue: intestine [Homo sapiens]; liver (6fold interindividual variation in isoform hCE1 expression in hepatic cytosol) [Homo sapiens]; serum [Rattus norvegicus]

Jewell, C.; Prusakiewicz, J.J.; Ackermann, C.; Payne, N.A.; Fate, G.; Williams, F.M. The distribution of esterases in the skin of the minipig (2007), Toxicol. Lett., 173, 118-123.
Organisms: Sus scrofa
Protein: minipig
Substrates and products: phenyl valerate + H2O -> valerate + phenol
Source tissue: skin (distribution of esterases in skin. Skin from ear and back of male minpig shows higher enzyme activity than female)
Application: medicine (skin from the minipig back is an appropriate model for preclinical human skin studies, particularly breast skin); pharmacology (skin from the minipig back is an appropriate model for preclinical human skin studies, particularly breast skin)

Zhu, H.J.; Patrick, K.S.; Yuan, H.J.; Wang, J.S.; Donovan, J.L.; DeVane, C.L.; Malcolm, R.; Johnson, J.A.; Youngblood, G.L.; Sweet, D.H.; Langaee, T.Y.; Markowitz, J.S. Two CES1 gene mutations lead to dysfunctional carboxylesterase 1 activity in man: clinical significance and molecular basis (2008), Am. J. Hum. Genet., 82, 1241-1248.
Organisms: Homo sapiens
Protein: CES1 (P23141)
Substrates and products: 4-nitrophenyl acetate + H2O -> 4-nitrophenol + acetate; D-methyl phenidate + H2O -> ?; L-methyl phenidate + H2O -> ?
KM: 0.0932 mM for 4-nitrophenyl acetate (mutant enzyme G143E); 0.1066 mM for 4-nitrophenyl acetate (wild type enzyme); 0.6635 mM for D-methyl phenidate (wild type enzyme); 0.7757 mM for L-methyl phenidate (wild type enzyme); 0.9504 mM for 4-nitrophenyl acetate (frameshift mutant enzyme D260fs)
Source tissue: blood
Variants: G143E (the mutation leads to dysfunctional carboxylesterase 1 activity (complete loss of activity toward methylphenidate and 21.4% of wild type activity with 4-nitrophenyl acetate)); the frameshift mutation D260fs (altering residues 260-299 before truncating at a premature stop codon) leads to dysfunctional carboxylesterase 1 activity (complete loss of activity toward methylphenidate and 0.6% of wild type activity with 4-nitrophenyl acetate)
Cloning: expressed in Flp-In-293 cells
Names used: carboxylesterase 1; CES1

Pena-Montes, C.; Gonzalez, A.; Castro-Ochoa, D.; Farres, A. Purification and biochemical characterization of a broad substrate specificity thermostable alkaline protease from Aspergillus nidulans (2008), Appl. Microbiol. Biotechnol., 78, 603-612.
Organisms: Aspergillus nidulans, Aspergillus nidulans PW1
Substrates and products: 2-nitrophenyl laurate + H2O -> 2-nitrophenol + laurate [Aspergillus nidulans]; 4-nitrophenyl acetate + H2O -> 4-nitrophenol + acetate [Aspergillus nidulans, Aspergillus nidulans PW1]; 4-nitrophenyl laurate + H2O -> 4-nitrophenol + laurate [Aspergillus nidulans]; alpha-naphthyl acetate + H2O -> alpha-naphthol + acetate [Aspergillus nidulans, Aspergillus nidulans PW1]; dicaprin + H2O -> ? [Aspergillus nidulans]; diolein + H2O -> ? [Aspergillus nidulans, Aspergillus nidulans PW1]; monocaprin + H2O -> glycerol + caproate [Aspergillus nidulans]; monoolein + H2O -> glycerol + oleic acid [Aspergillus nidulans, Aspergillus nidulans PW1]; monopalmitoin + H2O -> glycerol + palmitoleic acid [Aspergillus nidulans]; the purified esterase is able to hydrolyze synthetic substrates with acyl group chain lengths of C4, C12, and C14 and displays higher activity (85% higher) toward C4 chain-lengths [Aspergillus nidulans, Aspergillus nidulans PW1]; tributyrin + H2O -> butanoate + glycerol [Aspergillus nidulans]
Metals and ions: Co2+ (1 mM Co2+ increases activity up to 156%) [Aspergillus nidulans]; Fe2+ (up to 238% activation of the enzyme is observed in the presence of 1 mM Fe2+) [Aspergillus nidulans]
Inhibitors (-): Cu2+ (10 mM Cu2+ reduces the esterase activity by 65%) [Aspergillus nidulans]; Fe2+ (inhibition at 10 mM) [Aspergillus nidulans]; Fe3+ (inhibition at 10 mM) [Aspergillus nidulans]; Hg2+ (inhibition at 1 and 10 mM) [Aspergillus nidulans]; EDTA, Mg2+, Mn2+, Ca2+, and Ba2+ do not affect the esterase activity, the enzyme is not sensitive to the addition of 1 mM SDS [Aspergillus nidulans]; Phenylmethylsulphonyl fluoride (inhibits at 10 mM) [Aspergillus nidulans]; Zn2+ (inhibition at 10 mM) [Aspergillus nidulans]
Specific activity: 0.113 µmol/min/mg (crude extract, at 25°C, pH 7.2) [Aspergillus nidulans]; 5.62 µmol/min/mg (after 49.73fold purification, at 25°C, pH 7.2) [Aspergillus nidulans]
Molecular weight: 37000 Da (SDS-PAGE) [Aspergillus nidulans]
pH optimum: 8.5 [Aspergillus nidulans]
pH range: 7-10 [Aspergillus nidulans]
Temperature optimum: 40 °C [Aspergillus nidulans]
Temperature range: 30-60 °C [Aspergillus nidulans]
pI: 4.5 (isoelectric focusing) [Aspergillus nidulans]
pH stability: 6-11 (the enzyme retains activity after incubation at pHs ranging from 8 to 11 for 12 h at 37°C and 6 to 8 for 24 h at 37°C) [Aspergillus nidulans]
Thermal stability: 30-80 °C (the enzyme retains 80% of its activity after incubation at 30°C to 70°C for 30 min and loses 50% of its activity after incubation for 15 min at 80°C, the enzyme is relatively stable below 60°C, while the inactivation rate increases dramatically above this temperature) [Aspergillus nidulans]
Organic solvents: Acetone (30% (v/v) acetone decreases the activity by 40%, 50% acetone results in a severe reduction of activity) [Aspergillus nidulans]; dimethylsulfoxide (30% (v/v) dimethylsulfoxide decreases the activity by 40%, 50% (v/v) dimethylsulfoxide results in a severe reduction of activity) [Aspergillus nidulans]; Ethanol (30% (v/v) ethanol increases the esterase activity by 20%) [Aspergillus nidulans]; isopropyl ether (15% (v/v) isopropyl ether increases the esterase activity by about 60%, 50% (v/v) isopropyl ether produces a 10% increase in esterase activity) [Aspergillus nidulans]; Methanol (30% (v/v) methanol increases the esterase activity by 10%) [Aspergillus nidulans]; SDS (the denaturing effect of SDS is noticeable at 10 mM) [Aspergillus nidulans]; Spa-80 (decreases activity at 0.1% (v/v) and 1% (v/v)) [Aspergillus nidulans]; taurocholic acid (slightly increases activity at 0.1% (v/v)) [Aspergillus nidulans]; Triton X-100 (decreases activity at 0.1% (v/v) and 1% (v/v)) [Aspergillus nidulans]; Tween (0.1% Tween-80 increases activity by 160%, in the presence of 1% detergent, Tween-80 increases activity by 126%) [Aspergillus nidulans]
Purification: Ultrogel ACA-54 gel filtration and HPLC chromatography [Aspergillus nidulans]

Yoshimura, M.; Kimura, T.; Ishii, M.; Ishii, K.; Matsuura, T.; Geshi, E.; Hosokawa, M.; Muramatsu, M. Functional polymorphisms in carboxylesterase 1A2 (CES1A2) gene involves specific protein 1 (Sp1) binding sites (2008), Biochem. Biophys. Res. Commun., 369, 939-942.
Organisms: Homo sapiens
Substrates and products: 4-nitrophenyl acetate + H2O -> 4-nitrophenol + acetate
Source tissue: blood
Cloning: expressed in HepG2 cells
Names used: carboxylesterase 1A2; CES1A2

Mello, T.; Nakatsuka, A.; Fears, S.; Davis, W.; Tsukamoto, H.; Bosron, W.F.; Sanghani, S.P. Expression of carboxylesterase and lipase genes in rat liver cell-types (2008), Biochem. Biophys. Res. Commun., 374, 460-464.
Organisms: Rattus norvegicus
Protein: Ces2c (O70631) (isozyme CES2)
Source tissue: endothelial cell (the expression of the carboxylesterases ES4 and ES10 endothelial cells is 5-10fold lower than that in hepatocytes); hepatocyte; not expressed in Kupffer cells and HSC cells
Names used: CES2 (isozyme); ES10 (isozyme); ES4 (isozyme)

Zhu, H.J.; Appel, D.I.; Johnson, J.A.; Chavin, K.D.; Markowitz, J.S. Role of carboxylesterase 1 and impact of natural genetic variants on the hydrolysis of trandolapril (2009), Biochem. Pharmacol., 77, 1266-1272.
Organisms: Homo sapiens
Substrates and products: trandolapril + H2O -> trandolaprilat + ? (trandolapril is a CES1 selective substrate while CES2 exerts little to no catalytic activity towards this compound)
KM: 0.639 mM for trandolapril (wild type enzyme, in PBS containing 10 mM HEPES, pH 7.4, at 37°C)
Localisation: microsome; isozyme CES1 is not expressed in human intestinal microsomes
Source tissue: intestine (isozyme CES2); liver (isozyme CES1)
Variants: G143E (the mutant does not hydrolyze trandolapril); mutant enzyme Asp260fs is an essentially dysfunctional enzyme with regard to the hydrolysis of trandolapril
Cloning: expressed in Flp-In-293 cells
Names used: CES1 (isozyme); CES2 (isozyme)

Yang, D.; Pearce, R.E.; Wang, X.; Gaedigk, R.; Wan, Y.J.; Yan, B. Human carboxylesterases HCE1 and HCE2: ontogenic expression, inter-individual variability and differential hydrolysis of oseltamivir, aspirin, deltamethrin and permethrin (2009), Biochem. Pharmacol., 77, 238-247.
Organisms: Homo sapiens
Substrates and products: 4-nitrophenyl acetate + H2O -> 4-nitrophenol + acetate; aspirin + H2O => acetate + salicylate; deltamethrin + H2O -> 3-phenoxybenzaldehyde + (1R,3R)-3-(2,2-dibromoethenyl)-2,2-dimethylcyclopropanecarboxylate + cyanide; oseltamivir + H2O -> ?; permethrin + H2O -> ? (the cis-form of permethrin is favorably hydrolyzed by isozyme HCE2, whereas the trans-form is comparably hydrolyzed by HCE1 and HCE2)
Localisation: microsome
Source tissue: liver
Names used: HCE1 (isozyme); HCE2 (isozyme)

Crow, J.A.; Middleton, B.L.; Borazjani, A.; Hatfield, M.J.; Potter, P.M.; Ross, M.K. Inhibition of carboxylesterase 1 is associated with cholesteryl ester retention in human THP-1 monocyte/macrophages (2008), Biochim. Biophys. Acta, 1781, 643-654.
Organisms: Homo sapiens
Substrates and products: 4-methylumbelliferyl oleate + H2O -> 4-methylumbelliferol + oleate; 4-nitrophenyl valerate + H2O -> 4-nitrophenol + valerate; cholesteryl oleate + H2O -> cholesterol + oleate
Inhibitors (-): benzil (specific CES inhibitor); chlorpyrifos; methyl paraoxon; paraoxon (non-specific CES inhibitor, CES1 protein expression in cells is unaffected by a 24 h paraoxon treatment, suggesting that the reduced hydrolytic activity is due to covalent inhibition of CES1 by oxons and not down-regulation of expression)
IC50: 0.00000021 mM for chlorpyrifos; 0.00000029 mM for paraoxon; 0.000049 mM for methyl paraoxon; 0.00016 mM for benzil
Source tissue: macrophage; monocyte; THP-1 cell (isozyme CES1 but not CES2 is expressed in THP-1 cells)
Molecular weight: 60000 Da (SDS-PAGE)
Names used: carboxylesterase 1; CEH; CES1 (isozyme); cholesteryl ester hydrolase; HCE1; TGH; triacylglycerol hydrolase

Tanino, T.; Nawa, A.; Miki, Y.; Iwaki, M. Enzymatic stability of 2-ethylcarbonate-linked paclitaxel in serum and conversion to paclitaxel by rabbit liver carboxylesterase for use in prodrug/enzyme therapy (2008), Biopharm. Drug Dispos., 29, 259-269.
Organisms: Homo sapiens, Oryctolagus cuniculus, Rattus norvegicus
Substrates and products: 2'-ethylcarbonate-linked paclitaxel + H2O -> paclitaxel + propanoate [Homo sapiens, Rattus norvegicus, Oryctolagus cuniculus]
Inhibitors (-): not inhibited by bis(p-nitrophenyl) phosphate [Homo sapiens, Oryctolagus cuniculus, Rattus norvegicus]; Phenylmethyl sulfonylfluoride [Homo sapiens, Oryctolagus cuniculus]; phenylmethylsulfonyl fluoride [Rattus norvegicus]
KM: 0.0088 mM for 2'-ethylcarbonate-linked paclitaxel [Oryctolagus cuniculus]
Localisation: microsome [Homo sapiens, Rattus norvegicus, Oryctolagus cuniculus]
Source tissue: liver [Oryctolagus cuniculus]; serum [Homo sapiens, Rattus norvegicus, Oryctolagus cuniculus]
pH stability: 5-7.4 (no degradation activity at pH 5.0, chemically stable at pH 6.0-7.4) [Homo sapiens, Rattus norvegicus, Oryctolagus cuniculus]
Names used: CES [Homo sapiens, Rattus norvegicus, Oryctolagus cuniculus]

Tang, X.; Wu, H.; Wu, Z.; Wang, G.; Wang, Z.; Zhu, D. Carboxylesterase 2 is downregulated in colorectal cancer following progression of the disease (2008), Cancer Invest., 26, 178-181.
Organisms: Homo sapiens
Source tissue: colorectal cancer cell (the expression of carboxylesterase 2 in colorectal cancer tissue is downregulated following progression of disease); serum
Molecular weight: 60000 Da (SDS-PAGE)
Names used: carboxylesterase 2; CES-2

Byun, H.M.; Choi, S.H.; Laird, P.W.; Trinh, B.; Siddiqui, M.A.; Marquez, V.E.; Yang, A.S. 2-Deoxy-N4-[2-(4-nitrophenyl)ethoxycarbonyl]-5-azacytidine: a novel inhibitor of DNA methyltransferase that requires activation by human carboxylesterase 1 (2008), Cancer Lett., 266, 238-248.
Organisms: Homo sapiens
Substrates and products: 2-deoxy-N4-[2-(4-nitrophenyl)ethoxycarbonyl]-5-azacytidine + H2O -> decitabine + ?
Source tissue: Hep 3B2 cell; Hep-G2 cell
Names used: carboxylesterase 1; CES1

Yano, H.; Kayukawa, S.; Iida, S.; Nakagawa, C.; Oguri, T.; Sanda, T.; Ding, J.; Mori, F.; Ito, A.; Ri, M.; Inagaki, A.; Kusumoto, S.; Ishida, T.; Komatsu, H.; Inagaki, H.; Suzuki, A.; Ueda, R. Overexpression of carboxylesterase-2 results in enhanced efficacy of topoisomerase I inhibitor, irinotecan (CPT-11), for multiple myeloma (2008), Cancer Sci., 99, 2309-2314.
Organisms: Homo sapiens
Localisation: microsome
Source tissue: multiple myeloma cell; U-266 cell
Names used: carboxylesterase-2; CE-2

Pan, Y.; Guo, H.; Gao, X. Carboxylesterase activity, cDNA sequence, and gene expression in malathion susceptible and resistant strains of the cotton aphid, Aphis gossypii (2009), Comp. Biochem. Physiol. B, 152, 266-270.
Organisms: Aphis gossypii
Protein: CarE-YS3 (O76177) (strains MRR and MSS)
Substrates and products: 4-nitrophenyl acetate + H2O -> 4-nitrophenol + acetate; alpha-naphthyl acetate + H2O -> alpha-naphthol + acetate; alpha-naphthyl butyrate + H2O -> alpha-naphthol + butyrate; alpha-naphthyl caprylate + H2O -> alpha-naphthol + caprylate; alpha-naphthyl propionate + H2O -> alpha-naphthol + propionate; beta-naphthyl acetate + H2O -> beta-naphthol + acetate; S-methyl thiobutyrate + H2O -> ?
Names used: CarE

Williams, E.T.; Jones, K.O.; Ponsler, G.D.; Lowery, S.M.; Perkins, E.J.; Wrighton, S.A.; Ruterbories, K.J.; Kazui, M.; Farid, N.A. The biotransformation of prasugrel, a new thienopyridine prodrug, by the human carboxylesterases 1 and 2 (2008), Drug Metab. Dispos., 36, 1227-1232.
Organisms: Homo sapiens
Substrates and products: 2-acetoxy-5-(alpha-cyclopropylcarbonyl-2-fluorobenzyl)-4,5,6,7-tetrahydrothieno[3,2-c]pyridine + H2O -> 2-[2-oxo-6,7-dihydrothieno[3,2-c]pyridin-5(4H)-yl]-1-cyclopropyl-2-(2-fluorophenyl)ethanone + ? (also called prasugrel, the hydrolysis is at least 25times greater with CE2 than CE1; product: also called R-95913); 4-nitrophenyl acetate + H2O -> 4-nitrophenol + acetate
Inhibitors (-): prasugrel (inhibits isozyme CE2 at high concentrations in vitro but not in vivo)
IC50: 0.0765 mM for prasugrel (isozyme CE2)
KM: 0.00925 mM for 2-acetoxy-5-(alpha-cyclopropylcarbonyl-2-fluorobenzyl)-4,5,6,7-tetrahydrothieno[3,2-c]pyridine (isozyme CE1)
Source tissue: Caco-2 cell (isozyme CE2); intestine (isozyme CE2); liver (isozyme CE1)
Names used: CE1 (isozyme); CE2 (isozyme)

Hosokawa, M.; Furihata, T.; Yaginuma, Y.; Yamamoto, N.; Watanabe, N.; Tsukada, E.; Ohhata, Y.; Kobayashi, K.; Satoh, T.; Chiba, K. Structural organization and characterization of the regulatory element of the human carboxylesterase (CES1A1 and CES1A2) genes (2008), Drug Metab. Pharmacokinet., 23, 73-84.
Organisms: Homo sapiens
Protein: CES1 (P23141)
Substrates and products: 4-nitrophenyl acetate + H2O -> 4-nitrophenol + acetate
Localisation: microsome
Source tissue: heart; liver (highest expression in liver); lung; the mRNA expression levels of CES1A1 in small intestine and testis are low, and the level is very low in the brain, CES1A2 mRNA is not detected in small intestine
Variants: deletion of the region from -432 to -243, which contains the C/EBP-binding site of the CES1A1 promoter, causes a 2.0fold decrease in activity and further deletion to -218 results in no significant effect on activity, deletion of the region from -218 to -112, which contains the GC box (Sp1-A), causes a 9.0fold decrease in activity
Names used: CES1A (isozyme)

Laguerre, C.; Sanchez-Hernandez, J.C.; Koehler, H.R.; Triebskorn, R.; Capowiez, Y.; Rault, M.; Mazzia, C. B-type esterases in the snail Xeropicta derbentina: an enzymological analysis to evaluate their use as biomarkers of pesticide exposure (2009), Environ. Pollut., 157, 199-207.
Organisms: Xeropicta derbentina
Substrates and products: 4-nitrophenyl acetate + H2O -> 4-nitrophenol + acetate; 4-nitrophenyl valerate + H2O -> 4-nitrophenol + valerate; alpha-naphthyl acetate + H2O -> 1-naphthol + acetate
Inhibitors (-): 4-nitrophenyl acetate (an inhibition of CaE activity by 4-nitrophenyl acetate is observed at substrate concentration higher than 5 mM); chlorpyrifos-oxon (CaE activity on 4-nitrophenyl valerate is more sensitive to chlorpyrifos-oxon than CaE activity determined by 4-nitrophenyl acetate and alpha-naphthyl acetate); dichlorvos (CaE activities on 4-nitrophenyl acetate and alpha-naphthyl acetate are more sensitive to chlorpyrifos-oxon than CaE activity determined by 4-nitrophenyl valerate); eserine (20% inhibition of CaE activity at 2.5 mM eserine using 4-nitrophenyl valerate as a substrate); not inhibited by carbamates
IC50: 0.0000224 mM for dichlorvos (using 4-nitrophenyl acetate as substrate, at 25°C); 0.0000244 mM for chlorpyrifos-oxon (using 4-nitrophenyl valerate as substrate, at 25°C); 0.0000298 mM for dichlorvos (using alpha-naphthyl acetate as substrate, at 25°C); 0.002 mM for chlorpyrifos-oxon (using 4-nitrophenyl acetate as substrate, at 25°C); 0.00321 mM for chlorpyrifos-oxon (using alpha-naphthyl acetate as substrate, at 25°C); 0.012 mM for dichlorvos (using 4-nitrophenyl valerate as substrate, at 25°C)
KM: 0.187 mM for 4-nitrophenyl valerate (at 25°C); 0.222 mM for Alpha-naphthyl acetate (at 25°C); 0.98 mM for 4-nitrophenyl acetate (at 25°C)
Specific activity: 192 µmol/min/mg (crude extract, using 4-nitrophenyl acetate as substrate, at 25°C); 437 µmol/min/mg (crude extract, using 4-nitrophenyl valerate as substrate, at 25°C); 1095 µmol/min/mg (crude extract, using alpha-naphthyl acetate as substrate, at 25°C)
Localisation: cytosol
Names used: CaE

Sanchez-Hernandez, J.C.; Wheelock, C.E. Tissue distribution, isozyme abundance and sensitivity to chlorpyrifos-oxon of carboxylesterases in the earthworm Lumbricus terrestris (2008), Environ. Pollut., 157, 264-272.
Organisms: Lumbricus terrestris
Substrates and products: 4-nitrophenyl acetate + H2O -> 4-nitrophenol + acetate; 4-nitrophenyl valerate + H2O -> 4-nitrophenol + valerate (high activity); alpha-naphthyl acetate + H2O -> alpha-naphthol + acetate (high activity)
Inhibitors (-): chlorpyrifos-oxon; paraoxon (fully inhibited by paraoxon)
Source tissue: crop; duodenum; gizzard; muscle; pharynx; seminal receptacle; seminal vesicle
Thermal stability: 25 °C (carboxylesterase activities are stable for 1 h of incubation at 25°C for all tissues, although a significant loss of CbE activity to 4-nitrophenyl valerate (20-67% decrease) is observed for all tissue except anterior intestine when the incubation period is prolonged up to 24 h)
Names used: CbE; ES10 (isozyme); ES11 (isozyme); ES5 (isozyme); ES6 (isozyme); ES7 (isozyme); ES9 (isozyme)